Proposed signaling pathway
TGF-β Coordinately Activates TAK1/MEK/AKT/NFkB and Smad Pathways to Promote Osteoclast Survival. Anne Gingery, et al. Exp Cell Res. ;314(15):2725-2738. PMC2578840, F8

Model of proposed signaling pathway. In mature osteoclasts, TGF-β rapidly activates both SMAD and TAK1. TAK1 activation leads to sequential activation of MEK1/2, AKT, NIK, and IKKα/β, leading to phosphorylation of IκB. This causes targeted degradation of IκB, allowing subsequent NFκB nuclear localization to promote osteoclast survival. TGF-β-dependent SMAD2/3 activation and nuclear localization also occurs in parallel. NFκB activates transcription of BCLXL and Mcl-1 whereas SMAD2/3 activate transcription of Mcl-1.

Text mining of the figure suggests these Homo sapiens genes: SMAD2, SMAD3, SMAD4
Text mining of the figure suggests these Mus musculus genes: Smad2, Smad3, Smad4
